# The Drug/Metabolite Transporter (DMT) Superfamily (TC 2.A.7) (part 2 of 5)

Transporter Classification Database family. Class 2: Electrochemical Potential-driven Transporters; subclass 2.A: Porters (uniporters, symporters, antiporters). Superfamily: Drug/Metabolite Transporter (DMT) Superfamily. 394 transport systems.

2.A.7.3.54  Riboflavin uptake transporter, RibN of 302 aas and 10 putative TMSs (García Angulo et al. 2013).
Example: RibN of Rhizobium legumenosarum [Proteobacteria]
Substrates: riboflavin
Protein: ribN (Q1MIM3) - Riboflavin transporter - Rhizobium johnstonii (strain DSM 114642 / LMG 32736 / 3841) (Rhizobium leguminosarum bv. viciae) - 8 TMS

2.A.7.3.55  Riboflavin transporter, RibN, of 284 aas and 8 putative TMSs (García Angulo et al. 2013).
Example: RibN of Ochrobactrum anthropi [Proteobacteria]
Substrates: riboflavin
Protein: ribN (A6WUW2) - Riboflavin transporter - Brucella anthropi (strain ATCC 49188 / DSM 6882 / CCUG 24695 / JCM 21032 / LMG 3331 / NBRC 15819 / NCTC 12168 / Alc 37) (Ochrobactrum anthropi) - 8 TMS

2.A.7.3.56  Riboflavin uptake porter, RibN, of 284 aas and 10 TMSs (García Angulo et al. 2013).
Example: RibN of Vibrio cholerae [Proteobacteria]
Substrates: riboflavin
Protein: C2I8T0 - Putative uncharacterized protein - Vibrio cholerae TM 11079-80 - 10 TMS

2.A.7.3.57  Putative permease of 299 aas and 10 TMSs
Example: UP of Bacteroides thetaiotaomicron [Bacteroidetes]
Protein: Q89ZY3 - Putative permease - Bacteroides thetaiotaomicron (strain ATCC 29148 / DSM 2079 / NCTC 10582 / E50 / VPI-5482) - 10 TMS

2.A.7.3.58  Possible transporter of polar amino acids including glutamate, glutamine and aspartate, DmeA. It complements a sepJ mutation in Anabaena (TC# 2.A.7.23.2), and SepJ complements a dmeA mutation. Alternatively, and less likely, it could be an activator of an ABC transporter catalyzing uptake of these amino acids (Escudero et al. 2015).
Example: DmeA of Synechococcus elongatus (strain PCC 7942) (Anacystis nidulans R2) [Cyanobacteria]
Substrates: glutamate(2-), aspartate(2-), glutamine
Protein: Q31PG5 - Uncharacterized protein - Synechococcus elongatus (strain PCC 7942) - 10 TMS

2.A.7.3.59  Uncharacterized protein of 347 aas and 10 TMSs
Example: UP of Treponema denticola [Spirochaetes]
Protein: TDE_RS03255 (Q73PX2) - Membrane protein, putative - Treponema denticola (strain ATCC 35405 / CIP 103919 / DSM 14222) - 10 TMS

2.A.7.3.60  Uncharacterized protein of 306 aas and 10 TMSs.
Example: UP of Bradyrhizobium japonicum
Protein: G7DG36 - Uncharacterized protein - Bradyrhizobium japonicum USDA 6 - 10 TMS

2.A.7.3.61  Putative transporter, YigM, of 299 aas and 10 TMSs.
Example: YigM of E. coli
Protein: bioP (P0ADP5) - Biotin transporter - Escherichia coli (strain K12) - 9 TMS - Cell membrane / Multi-pass membrane protein

2.A.7.3.62  Uncharacterized DMT porter of 332 aas and 10 TMSs
Example: UP of Bdellovibrio exovorus
Protein: M4VNG9 - Uncharacterized protein - Bdellovibrio exovorus JSS - 10 TMS

2.A.7.3.63  DMT family transporter of 352 aas and 10 TMSs
Example: UP of Cupriavidus gilardii
Protein: WP_053821810 - WP_053821810.1 MULTISPECIES: DMT family transporter - Cupriavidus - 10 TMS

2.A.7.3.64  Uncharacterized protein of 304 aas and 10 TMSs
Example: UP of Bdellovibrio exovorus
Protein: M4VBB4 - Uncharacterized protein - Bdellovibrio exovorus JSS - 10 TMS

2.A.7.3.65  Riboflavin (vitamin B2) uptake porter, ImpX, of 301 aas and 10 TMSs. the Khalf for riboflavin uptake was 20 µM. Transport experiments suggested that the energy source is the proton motive force (Rodionova et al. 2019).
Example: ImpX of Bdellovibrio exovorus
Substrates: riboflavin
Protein: M4V8N5 - Uncharacterized protein - Bdellovibrio exovorus JSS - 10 TMS

2.A.7.3.66  Amino acid and toxic analogue exporter, YddG of 298 aas and 10 establsihed TMSs. The 3-d x-ray structures (PD# 5I20) of this protein and a homologue (TC# 3.A.7.17.2) have been determined at 2.4 Å resolution, showing the outward facing conformation of a basket shaped structure with a central substrate binding cavity (Tsuchiya et al. 2016).
Example: YddG of Starkeya novella, an α-proteobacterium
Substrates: alpha-amino acid
Protein: yddG (D7A5Q8) - Aromatic amino acid exporter YddG - Ancylobacter novellus (strain ATCC 8093 / DSM 506 / JCM 20403 / CCM 1077 / IAM 12100 / NBRC 12443 / NCIMB 10456) (Starkeya novella) - 10 TMS
Structures: 5I20

2.A.7.3.67  PecM (YedA) of 294 aas and 10 TMSs. Promotes invasion and intracellular survival of enteropathogenic E. coli (EPEC) cells (Burska and Fletcher 2014).
Example: PecM of E. coli
Substrates: alpha-amino acid
Protein: Q6SJ76 - Drug/metabolite transporter - Escherichia coli - 10 TMS

2.A.7.3.68  Uncharacterized protein of 303 aas and 10 TMSs
Example: UP of Methylobacterium nodulans
Protein: B8IXA7 - Uncharacterized protein - Methylobacterium nodulans (strain LMG 21967 / CNCM I-2342 / ORS 2060) - 10 TMS

2.A.7.3.69  Uncharacterized protein of 279 aas and 9 TMSs
Example: UP of Methylophaga lonarensis
Protein: M7NXC4 - Permease - Methylophaga lonarensis MPL - 9 TMS

2.A.7.3.70  10 TMS DMT superfamily member
Example: DMT member of Rhodopirellula baltica [Planctomycetes]
Protein: Q7UVJ3 - Putative uncharacterized protein - Rhodopirellula baltica (strain SH1) - 10 TMS

2.A.7.3.71  Riboflavin uptake transporter of 299 aas and 10 TMSs, ImpX (Gutiérrez-Preciado et al. 2015).
Example: ImpX of Fusobacterium nucleatum
Substrates: riboflavin
Protein: impX (D5RAW5) - Riboflavin transporter ImpX - Fusobacterium nucleatum subsp. nucleatum (strain ATCC 23726 / VPI 4351) - 10 TMS - Cell membrane / Multi-pass membrane protein

2.A.7.3.72  Uncharacterized DMT superfamily protein of 277 aas and 10 TMSs
Example: UP of Candidatus Beckwithbacteria bacterium
Protein: AKM79583.1 - Membrane protein, putative - Candidatus Beckwithbacteria bacterium GW2011_GWC1_49_16 - 10 TMS

2.A.7.3.73  Uncharacterized protein of 290 aas and 10 TMSs.
Example: UP of Candidatus Beckwithbacteria bacterium
Protein: AKM79430 - AKM79430.1 hypothetical protein UY43_C0001G0713 - Candidatus Beckwithbacteria bacterium GW2011_GWC1_49_16 - 10 TMS

2.A.7.3.74  The putative tryptophan efflux protein, YcbK
Example: BacteriaYcbK of Bacillus subtilis (P42243)
Protein: ycbK (P42243) - Uncharacterized transporter YcbK - Bacillus subtilis (strain 168) - 10 TMS - Cell membrane / Multi-pass membrane protein
PMIDs: 7704254, 9384377
Pfam: PF00892

2.A.7.3.75  SepJ, a novel composite protein of 751 aas needed for cellular filament integrity, proper heterocyst development and N2 fixation. It has a C-terminal DME family domain (Flores et al., 2007). Mullineaux et al. (2008) have proposed that this protein (SepJ; FraG) may be a channel-forming protein for transfer of metabolites between cells. However, it may instead be a polar amino acid transporter since DmeA of Synecococcus (TC# 2.A.7.3.58) complements a defect in SepJ (E. Flores, unpubished observations).
Example: SepJ of Anabaena sp. PCC7120 (Q8YUK6) [Bacteria]
Protein: Q8YUK6 - SepJ - Anabaena sp. (strain PCC 7120) - 10 TMS - Membrane / Multi-pass membrane protein
PMIDs: 11759840
Pfam: PF00892, PF03151

2.A.7.3.76  Uncharacterized DMT family protein of 297 aas and 10 TMSs
Example: UP of Pseudoalteromonas luteoviolacea
Protein: CCQ12486.1 - Permease of the drug/metabolite transporter (DMT) superfamily - Pseudoalteromonas luteoviolacea B = ATCC 29581 - 10 TMS

2.A.7.3.77  Uncharacterized DMT member of 341 aas and 10 TMSs.
Example: UP of Parvularcula oceani
Protein: WP_051881424.1 - DMT family transporter - Parvularcula oceani - 10 TMS

2.A.7.3.78  Uncharacterized protein of 303 aas and 10 TMSs.
Example: UP of Parvularcula oceani
Protein: WP_051881349.1 - DMT family transporter - Parvularcula oceani - 10 TMS

2.A.7.3.79  Uncharacterized putative DMT family protein of 313 aas and 10 TMSs
Example: UP of Lactobacillus similis
Protein: KRN20350.1 - DMT family permease - Lactobacillus similis DSM 23365 = JCM 2765 - 10 TMS

2.A.7.3.80  Co2+/Ni2+ efflux porter of 351 aas and 10 TMSs, CnrT. 74% identical to TC# 2.A.7.3.63, anonther protein of the DMT superfamily of unknown function (Nies 2003).
Example: CnrT of Cupriavidus metallidurans (Ralstonia metallidurans)
Substrates: cobalt(2+), nickel(2+)
Protein: Q5NUX6 - CnrT, Cation Diffusion Facilitator, involved in Co(II), Ni(II) resistance - Cupriavidus metallidurans (strain ATCC 43123 / DSM 2839 / NBRC 102507 / CH34) - 10 TMS

2.A.7.3.81  SepJ of 751 aas and 10 C-terminal domains with an N-terminal SMC (structural maintenance of chromosomes) domain and a central DUF4775 domain, before the 10 TMS DMT domain. It may transport asp, glu and gln, or it may activate an ABC-type transporter of this specificity (Escudero et al. 2015). It may be a part of the cyanobacterial intercellular septum together with FraC (P46078) and FraD (P46079).
Example: SepJ of Anabaena sp. 90
Protein: K7VSJ1 - Cell adhesion protein - Anabaena sp. 90 - 10 TMS

2.A.7.3.82  Riboflavin (RF) uptake porter, ImpX, of 302 aas and 10 TMSs. Functional complementation, growth inhibition experiments, direct uptake experiments and inhibition studies, suggesting a high degree of specificity for RF uptake (Rodionova et al. 2019). The EC50 for growth with RF was estimated to be in the range 0.5-1 µM, estimated from the half-maximal RF concentration supporting the growth of a RF auxotrophic Escherichia coli strain, but the Khalf for RF uptake was 20 µM. Transport experiments suggested that the energy source is the proton motive force, but that NaCl stimulates uptake (Rodionova et al. 2019).
Example: ImpX of Bdellovibrio exovorus JSS
Protein: M4VA25 - Uncharacterized protein - Bdellovibrio exovorus JSS - 10 TMS

2.A.7.3.83  Uncharacterized protein of 318 aas and 10 TMSs
Example: UP of Candidatus Heimdallarchaeota archaeon B3_Heim (marine sediment metagenome)
Protein: PWI49331.1 - hypothetical protein CEE45_02010 - Candidatus Heimdallarchaeota archaeon B3_Heim - 10 TMS

2.A.7.3.84  DMT family metabolite transporter of 311 aas and 10 TMSs.
Example: DMT transporter of Patescibacteria group bacterium
Protein: TAN57984.1 - DMT family transporter - Patescibacteria group bacterium - 10 TMS

2.A.7.3.85  Uncharacterized protein of 148 aas and 5 TMSs.
Example: UP of Parcubacteria group bacterium GW2011_GWC2_52_8c (groundwater metagenome)
Protein: KKW30434.1 - transport protein - Parcubacteria group bacterium GW2011_GWC2_52_8c - 5 TMS

2.A.7.3.86  Uncharacterized protein of 300 aas and 10 TMSs
Example: UP of Candidatus Beckwithbacteria bacterium
Protein: KKW03249.1 - Membrane transport protein - Candidatus Beckwithbacteria bacterium GW2011_GWC2_49_11 - 10 TMS

2.A.7.3.87  Triose-P (PEP; glycerate-3-P and glycerate-2-P) of 302 aas and 10 TMSs .
Example: . [Triose-P transporter of Lysinibacillus xylanilyticus]
Substrates: phosphoenolpyruvate
Protein: KMY31943.1 - transporter - Lysinibacillus xylanilyticus - 10 TMS

2.A.7.3.88  DMT putative drug resistance efflux pump of 320 aas and 10 TMSs in a 2 + 3 + 2 + 3 TMS arrangement (Chanket et al. 2024).
Example: DMT drug efflux pump of Clostridioides difficile (strain 630) (Peptoclostridium difficile)
Substrates: drug
Protein: Q183R3 - Membrane protein - Clostridioides difficile (strain 630) (Peptoclostridium difficile) - 10 TMS

Subfamily 2.A.7.4: The Plant Amino Acid Transporter (UMAMIT) (formerly the P-DME) Family

2.A.7.4.1  MtN21 nodulin proteinPlantsMtN21 of Medicago truncatula
Protein: O24091 - MtN21 - Medicago truncatula (Barrel medic) - 10 TMS - Cell membrane / Multi-pass membrane protein
PMIDs: 8634476
Pfam: PF00892

2.A.7.4.2  Nodulin MfN21 or UMAMIT24 of 355 aas and 10 TMSs. UMAMIT24 and UMAMIT25 function in amino acid transfer in developing seeds. Besnard et al. 2018 showed that UMAMIT24 and UMAMIT25 promote export of a broad range of amino acids. They are expressed in distinct tissues within developing seeds; UMAMIT24 is mainly expressed in the chalazal seed coat and localized on the tonoplast, whereas the plasma membrane-localized UMAMIT25 is expressed in endosperm cells.
Example: MfN21 of Arabidopsis thaliana (NP_173898) [Plants]
Protein: At1g25270 (Q4PT23) - WAT1-related protein At1g25270 - Arabidopsis thaliana (Mouse-ear cress) - 10 TMS - Membrane / Multi-pass membrane protein
PMIDs: 11130712
Pfam: PF00892

2.A.7.4.3  Nodulin MtN21/EamA-like transporter
Example: Nodulin MtN21 of Arabidopsis thaliana (Q9ZUI8) [Plants]
Protein: At1g60050 (Q9ZUI8) - WAT1-related protein At1g60050 - Arabidopsis thaliana (Mouse-ear cress) - 9 TMS
PMIDs: 11130712
Pfam: PF00892

2.A.7.4.4  WAT1 (Walls are thin 1) of 389 aas and 10 TMSs in a 5 + 5 TMS arrangement. Required for secondary wall formation in fibers, especially in short days conditions. Promotes indole metabolism and transport (e.g. tryptophan, neoglucobrassicin and auxin (indole-3-acetic acid)) (Denancé et al. 2013). May prevent salicylic-acid (SA) accumulation. It exports indolebutyric acid from vacuoles (Damodaran and Strader 2019).
Example: WAT1 of Arabidopsis thaliana
Substrates: indole-3-butyric acid
Protein: OAP16824.1 - WAT1 - Arabidopsis thaliana - 9 TMS

2.A.7.4.5  UMAMIT14 amino acid efflux transporter of 374 aas and 10 TMSs, a member of the nodulin MtN21 family. It is involved in phloem unloading in Arabidopsis roots (Besnard et al. 2016). UMAMIT14 is expressed in root pericycle and phloem cells and mediates export of a broad range of amino acids. Loss-of-function of UMAMIT14 leads to a reduced shoot-to-root and root-to-medium transfer of amino acids originating from the leaves. These fluxes were further reduced in an umamti14 umamit18 double loss-of-function mutant. Thus, UMAMIT14 is involved in phloem unloading of amino acids in roots, and both UMAMIT14 and UMAMIT18 are involved in the radial transport of amino acids in roots (Besnard et al. 2016).
Example: UMAMIT14 in Arabidopsis thaliana (Mouse-ear cress)
Substrates: amino acid
Protein: At2g39510 (O80638) - WAT1-related protein At2g39510 - Arabidopsis thaliana (Mouse-ear cress) - 10 TMS - Membrane / Multi-pass membrane protein

2.A.7.4.6  Red1; UMAMIT18; WAT1-related protein At1g44800, or SIART of 370 aas and 10 TMSs. It is an L-amino acid efflux transporter that can function bidirectionally into and out of the cell (Müller et al. 2015). In Arabidopsis, SIAR1 localizes to the plasma membrane and is expressed in the vascular tissue, in the pericycle, stamen, and the chalazal seed coat of ovules and developing seeds. Mutant alleles of SIAR1 accumulate anthocyanins as a symptom of reduced amino acid content in the early stages of silique development (Ladwig et al. 2012).
Example: Red1 of Arabidopsis thaliana (Mouse-ear cress)
Substrates: L-alpha-amino acid
Protein: At1g44800 (Q9LPF1) - WAT1-related protein At1g44800 - Arabidopsis thaliana (Mouse-ear cress) - 10 TMS - Membrane / Multi-pass membrane protein

2.A.7.4.7  RTP1 of 375 aas and 10 TMSs, a nodulin‐related MtN21 family endoplasmic reticulum protein that mediates susceptibility to infection by the fungi, Phytophthora parasitica and Golovinomyces cichoracearum, as well as the bacterium, Pseudomonas syringae (Pan et al. 2016). In agreement with the functions of other members of the NODULIN21 family, it probably catalyzes uptake of amino acids from the cytoplasm into the lumen of the ER.
Example: RTP1 of Arabidopsis thaliana
Substrates: amino acid
Protein: At1g70260 (F4I5D5) - WAT1-related protein At1g70260 - Arabidopsis thaliana (Mouse-ear cress) - 10 TMS - Membrane / Multi-pass membrane protein

2.A.7.4.8  USUALLY MULTIPLE AMINO ACIDS MOVE IN AND OUT TRANSPORTER (UMAMIT) family proteiin, UMAMIT29 is a glucosinolate exporters with a uniport mechanism. Loss-of-function umamit29 umamit30 umamit31 triple mutants have a very low level of seed glucosinolates, demonstrating a key role for these transporters in translocating glucosinolates into seeds. The UMAMIT uniporters facilitate glucosinolate efflux from biosynthetic cells along the electrochemical gradient into the apoplast, where the high-affinity H+-coupled glucosinolate importers GLUCOSINOLATE TRANSPORTERS (GTRs) load them into the phloem for translocation to the seeds (Xu et al. 2023).
Example: UMAMIT29 of Arabidopsis thaliana
Substrates: glucosinolate
Protein: OAO96591 - OAO96591.1 UMAMIT29 - Arabidopsis thaliana - 10 TMS

2.A.7.4.9  USUALLY MULTIPLE AMINO ACIDS MOVE IN AND OUT TRANSPORTER (UMAMIT) family proteiin, UMAMIT30 is a glucosinolate exporters with a uniport mechanism. Loss-of-function umamit29 umamit30 umamit31 triple mutants have a very low level of seed glucosinolates, demonstrating a key role for these transporters in translocating glucosinolates into seeds. The UMAMIT uniporters facilitate glucosinolate efflux from biosynthetic cells along the electrochemical gradient into the apoplast, where the high-affinity H+-coupled glucosinolate importers GLUCOSINOLATE TRANSPORTERS (GTRs) load them into the phloem for translocation to the seeds (Xu et al. 2023).
Example: UMAMIT30 of Arabidopsis thaliana
Substrates: glucosinolate
Protein: AEE82028 - AEE82028.1 nodulin MtN21 /EamA-like transporter family protein - Arabidopsis thaliana - 10 TMS

2.A.7.4.10  USUALLY MULTIPLE AMINO ACIDS MOVE IN AND OUT TRANSPORTER (UMAMIT) family proteiin, UMAMIT31 is a glucosinolate exporters with a uniport mechanism. Loss-of-function umamit29 umamit30 umamit31 triple mutants have a very low level of seed glucosinolates, demonstrating a key role for these transporters in translocating glucosinolates into seeds. The UMAMIT uniporters facilitate glucosinolate efflux from biosynthetic cells along the electrochemical gradient into the apoplast, where the high-affinity H+-coupled glucosinolate importers GLUCOSINOLATE TRANSPORTERS (GTRs) load them into the phloem for translocation to the seeds (Xu et al. 2023).
Example: UMAMIT31 of Arabidopsis thaliana
Substrates: glucosinolate
Protein: OAO97566 - OAO97566.1 UMAMIT31 - Arabidopsis thaliana - 10 TMS

Subfamily 2.A.7.5: The Glucose/Ribose Porter (GRP) Family

2.A.7.5.1  Glucose uptake permease, GlcUGram-positive bacteriaGlcU (GltT) of Staphylococcus xylosus
Substrates: glucose
Protein: glcU (O07881) - Glucose uptake protein GlcU - Staphylococcus xylosus - 10 TMS - Cell membrane / Multi-pass membrane protein
PMIDs: 10438764
Pfam: PF06800

2.A.7.5.2  Probable ribose transporter, RbsUGram-positive bacteriaRbsU of Lactobacillus sakei
Substrates: beta-D-ribopyranose
Protein: rbsU (Q9X4M3) - Putative ribose uptake protein RbsU - Latilactobacillus sakei subsp. sakei (strain 23K) (Lactobacillus sakei subsp. sakei) - 10 TMS - Cell membrane / Multi-pass membrane protein
PMIDs: 10941799, 16273110
Pfam: PF06800

2.A.7.5.3  Glucose:H+ symporter, GlcU (YxfA) (high specificity, low affinity) (Castro et al., 2009). The effect of glucose stress on metabolic adaptation of Lactococcus lactis revealed that glucose stress up-regulated organic acid transport but down-regulated amino acid transport, resulted in a decrease in nitrogen metabolism (Qi et al. 2020).
Example: GlcU of Lactococcus lactis (Q9CDF7) [Low G+C, Gram-positive Bacteria]
Substrates: hydron, glucose
Protein: yxfA (Q9CDF7) - Putative sugar uptake protein YxfA - Lactococcus lactis subsp. lactis (strain IL1403) (Streptococcus lactis) - 10 TMS - Cell membrane / Multi-pass membrane protein
PMIDs: 11337471
Pfam: PF06800

2.A.7.5.4  Glucose permease, GlcU (also called YcxE). (Fiegler et al., 1999) (similar to 2.A.7.5.1).
Example: GlcU of Bacillus subtilis (P40420)
Substrates: D-glucopyranose
Protein: glcU (P40420) - Glucose uptake protein GlcU - Bacillus subtilis (strain 168) - 10 TMS - Cell membrane / Multi-pass membrane protein

2.A.7.5.5  The glucose uptake porter of 285 aas, GlcU (Aké et al. 2011).
Example: GlcU of Listeria monocytogenes [Firmicutes]
Substrates: glucose
Protein: L8DP77 - Glucose transporter GlcU - Listeria monocytogenes - 10 TMS

2.A.7.5.6  DMT putative multidrug efflux pump of 284 aas and 10 TMSs (Chanket et al. 2024).
Example: Putative DMT-type MDR exporter of Clostridioides difficile (strain 630) (Peptoclostridium difficile)
Substrates: drug
Protein: Q184K7 - Glucose uptake protein - Clostridioides difficile (strain 630) (Peptoclostridium difficile) - 10 TMS - Cell membrane / Multi-pass membrane protein

Subfamily 2.A.7.6: The L-Rhamnose Transporter (RhaT) Family

2.A.7.6.1  Rhamnose:H+ symporter, RhaT (Garcia-Martin et al. 1992) of 344 aas and 10 TMSs in a 5 + 5 TMS arrangement (Tate and Henderson 1993). IT belongs to the TMEM144 family. Transcriptional regulation of rhaT is due to the RhaS activator, and L-rhamnose, L-lyxose and L-mannose activate (Vía et al. 1996).
Example: RhaT of E. coli [Gram-negative bacteria]
Substrates: hydron, alpha-L-rhamnopyranose
Protein: rhaT (P27125) - L-rhamnose-proton symporter - Escherichia coli (strain K12) - 10 TMS - Cell inner membrane / Multi-pass membrane protein
PMIDs: 1551902, 1339463, 8346018, 9278503, 16738553, 8262918, 8757746, 15919996
Pfam: PF06379

2.A.7.6.2  L-rhamnose-proton symporter, RhaT, of 340 aas and 10 TMSs
Example: RhaT of Rhodopirellula sallentina
Substrates: hydron, aldehydo-L-rhamnose
Protein: M5UGY9 - L-rhamnose-proton symporter - Rhodopirellula sallentina SM41 - 9 TMS

2.A.7.6.3  L-rhamnose-proton symport protein, RhaT, of 337 aas and 10 TMSs
Example: RhaT of Joostella marina
Substrates: hydron, aldehydo-L-rhamnose
Protein: I3CAS8 - L-rhamnose-proton symport protein (RhaT) - Joostella marina DSM 19592 - 10 TMS

2.A.7.6.4  Uncharacterized protein of 627 aas and 8 - 10 TMSs.
Example: UP of Guillardia theta
Protein: GUITHDRAFT_164423 (L1IYV3) - Uncharacterized protein - Guillardia theta CCMP2712 - 6 TMS

Subfamily 2.A.7.7: The Chloramphenicol-Sensitivity Protein (RarD) Family

2.A.7.7.1  The chloramphenicol-sensitive protein, RarD Gram-negative bacteriaRarD of Pseudomonas aeruginosa
Protein: rarD (O68827) - Chloramphenicol-sensitive protein RarD - Pseudomonas aeruginosa (strain ATCC 15692 / DSM 22644 / CIP 104116 / JCM 14847 / LMG 12228 / 1C / PRS 101 / PAO1) - 10 TMS - Cell membrane / Multi-pass membrane protein
PMIDs: 10984043
Pfam: PF00892

2.A.7.7.2  Protein RarD. Involved in antibiotic resistance (Carruthers et al. 2010).
Example: RarD of Escherichia coli [Bacteria]
Substrates: chloramphenicol
Protein: rarD (P27844) - Protein RarD - Escherichia coli (strain K12) - 10 TMS - Cell inner membrane / Multi-pass membrane protein
PMIDs: 1379743, 9278503, 16397293, 16738553, 15919996
Pfam: PF00892

2.A.7.7.3  Uncharacterized transporter HI_0680BacteriaHI_0680 of Haemophilus influenzae
Protein: HI_0680 (Q57389) - Uncharacterized transporter HI_0680 - Haemophilus influenzae (strain ATCC 51907 / DSM 11121 / KW20 / Rd) - 10 TMS - Cell membrane / Multi-pass membrane protein
PMIDs: 7542800
Pfam: PF00892

Subfamily 2.A.7.8: The Caenorhabditis elegans ORF (CEO) Family

2.A.7.8.1  Hypothetical protein, Yrr6AnimalsYrr6 of Caenorhabditis elegans
Protein: R144.6 (Q10000) - Transmembrane protein 144 homolog - Caenorhabditis elegans - 10 TMS - Membrane / Multi-pass membrane protein
PMIDs: 9851916
Pfam: PF07857

2.A.7.8.2  TM protein 144 homologue 2 (DUF1632 homologue).
Example: TMP144-2 of Dictyostelium discoideum (Q54V96) [Slime molds]
Protein: tmem144B (Q54V96) - Transmembrane protein 144 homolog B - Dictyostelium discoideum (Social amoeba) - 10 TMS - Membrane / Multi-pass membrane protein
PMIDs: 15875012
Pfam: PF07857

2.A.7.8.3  TMEM144 protein of 345 aas and 9 TMSs in a 4 + 5 TMS arrangement. TMEM144 is up-regulated in the hypothalamus (Prentice et al. 2011).
Example: TMEM144 of Homo sapiens
Protein: TMEM144 (Q7Z5S9) - Transmembrane protein 144 - Homo sapiens (Human) - 9 TMS - Membrane / Multi-pass membrane protein

Subfamily 2.A.7.9: The Triose-phosphate Transporter (TPT) Family

2.A.7.9.1  Chloroplast triose-P/glycerate-3-P:Pi antiporter (TPT) (phosphoenolpyruvate and 2-phosphoglycerate are poor substrates).PlantsTPT of Zea mays
Substrates: phosphoenolpyruvate, phosphate(3-), polyol
Protein: TPT (P49133) - Triose phosphate/phosphate translocator, chloroplastic - Zea mays (Maize) - 8 TMS - Plastid / Multi-pass membrane protein
PMIDs: 8148878
Pfam: PF03151

2.A.7.9.2  Nongreen plastid/chloroplast glucose-P/triose-P/glycerate-P:Pi antiporter (GPT) (Both glucose-6-P and glucose-1-P are substrates; other hexose-Ps may also be transported). (Exchanges phosphoenolpyruvate for inorganic phosphate (Nozawa et al., 2007)PlantsGPT of Brassica oleracea
Substrates: phosphate(3-), D-glucopyranose 1-phosphate, D-glucopyranose 6-phosphate
Protein: NGTPT (P52178) - Triose phosphate/phosphate translocator, non-green plastid, chloroplastic - Brassica oleracea var. botrytis (Cauliflower) - 6 TMS - Plastid / Multi-pass membrane protein
PMIDs: 9090886
Pfam: PF00892, PF03151

2.A.7.9.3  Chloroplast phosphoenolpyruvate:Pi antiporter (PPT) (triose-Ps and glycerate- Ps are poor substrates).PlantsPPT of Zea mays
Substrates: phosphoenolpyruvate, phosphate(3-), glyceraldehyde 3-phosphate
Protein: LOC100037776 (P93642) - PPT aka MZPPT1 - Zea mays (Maize) - 6 TMS - Plastid / Multi-pass membrane protein
Pfam: PF00892, PF03151

2.A.7.9.4  Sly41p (transport function unknown)YeastSly41p of Saccharomyces cerevisiae
Protein: SLY41 (P22215) - Uncharacterized transporter SLY41 - Saccharomyces cerevisiae (strain ATCC 204508 / S288c) (Baker's yeast) - 9 TMS - Membrane / Multi-pass membrane protein
PMIDs: 1990290, 8896266, 9153758, 9169874, 14562106, 16847258, 17563356, 18407956
Pfam: PF03151

2.A.7.9.5  The plastidic phosphate/triosephosphate transporter, TPT (Linka et al., 2008). TPT catalyses the strict 1:1 exchange of triose-phosphate, 3-phosphoglycerate and inorganic phosphate across the chloroplast envelope Lee et al. 2017 reported crystal structures of TPT bound to two different substrates, 3-phosphoglycerate and inorganic phosphate, in occluded conformations. The structures reveal that TPT adopts a 10-transmembrane drug/metabolite transporter fold. Both substrates are bound within the same central pocket, where conserved lysine, arginine and tyrosine residues recognize the shared phosphate group. A structural comparison with the outward-open conformation of the bacterial drug/metabolite transporter suggests a rocker-switch motion of helix bundles, and molecular dynamics simulations support a model in which this rocker-switch motion is tightly coupled to substrate binding to ensure strict 1:1 exchange. The results reveal the mechanism of sugar phosphate/phosphate exchange by TPT. TPTexports Calvin cycle intermediates from chloroplasts and plays fundamental roles in nearly all photosynthetic eukaryotes (Lee et al. 2017).
Example: TPT Galdieria sulphuraria (B5AJT1) [Red algae]
Substrates: phosphate(3-), glyceraldehyde 3-phosphate
Protein: B5AJT1 - Putative hexose phosphate translocator - Galdieria sulphuraria (Red alga) - 8 TMS - Membrane / Multi-pass membrane protein
Structures: 5Y78, 5Y79
Pfam: PF03151

2.A.7.9.6  Chloroplast Glucose-6-P/Pi antiporter-2, Gpt2
Example: Gpt2 of Arabidopsis thaliana (Q94B38) [Plants]
Substrates: phosphate(3-), D-glucopyranose 6-phosphate
Protein: GPT2 (Q94B38) - Glucose-6-phosphate/phosphate translocator 2, chloroplastic - Arabidopsis thaliana (Mouse-ear cress) - 7 TMS - Plastid / Multi-pass membrane protein
PMIDs: 11130712, 14593172, 15722468, 19939944, 20712627
Pfam: PF00892, PF03151

2.A.7.9.7  Solute carrier family 35, member E2B, SLC35E2B, of 405 aas and 8-10 TMSs. It may take up a nucleobase-containing compounds (Yamada et al. 2017). Mutations in SLC35E2B and the Flrt3 (FLRT3; TC# 8.A.43.1.27) protein can give rise to high myopia, an eye disorder in which both environmental and genetic factors are involved (Swierkowska et al. 2021).
Example: SLC35E2B of Homo sapiens [Animals]
Protein: SLC35E2B (P0CK96) - Solute carrier family 35 member E2B - Homo sapiens (Human) - 8 TMS - Membrane / Multi-pass membrane protein
PMIDs: 9455484, 14702039, 17974005, 16710414, 15489334
Pfam: PF00892, PF03151

2.A.7.9.8  solute carrier family 35, member C2
Example: SLC35C2 of Homo sapiens (Q8VCX2) [Homo sapiens]
Protein: Slc35h1 (Q8VCX2) - Solute carrier family 35 member H1 - Mus musculus (Mouse) - 10 TMS - Membrane / Multi-pass membrane protein
PMIDs: 15489334, 12461647, 17242355
Pfam: PF03151

2.A.7.9.9  solute carrier family 35, member E1 of 410 aas and 10 TMSs. It may play a role in heroin addition (Shi et al. 2020) as well as in the nuclear rgress of Herpes Simplex Virus 1(Maeda et al. 2022). Brain arteriovenous malformation (bAVM) is a congenital disorder and a leading cause of hemorrhagic stroke. Germline genetic variants play an essential role in the pathogenesis of bAVM, and SLC35E1 variants can be responsible (Wang et al. 2022).
Example: SLC35E1 of Homo sapiens [., Animals]
Protein: SLC35E1 (Q96K37) - Solute carrier family 35 member E1 - Homo sapiens (Human) - 9 TMS - Membrane / Multi-pass membrane protein
PMIDs: 17974005, 15489334, 14702039, 16303743, 18669648
Pfam: PF00892, PF03151

2.A.7.9.10  solute carrier family 35, member E3
Example: member E3 of Mus musculus (Q6PGC7) [Animals]
Protein: Slc35e3 (Q6PGC7) - Solute carrier family 35 member E3 - Mus musculus (Mouse) - 10 TMS - Membrane / Multi-pass membrane protein
PMIDs: 15489334
Pfam: PF03151

2.A.7.9.11  The putative thiamine pyrophosphate transporter, SLC35E4, of 350 aas and 10 TMSs. A competing endogenous RNA network involving the gene for SLC35E4 is related to the prognosis of cholangiocarcinoma (Wang et al. 2021).
Example: SLC35E4 of Homo sapiens [Animals]
Substrates: thiamine(1+) diphosphate(1-)
Protein: SLC35E4 (Q6ICL7) - Solute carrier family 35 member E4 - Homo sapiens (Human) - 10 TMS - Membrane / Multi-pass membrane protein
PMIDs: 15461802, 15489334
Pfam: PF00892, PF03151

2.A.7.9.12  UDP-galactose, UDP-rhamnose, (and maybe UDP-glucose and UDP-fructose) transporter 2, UGAL2 (At1g76670) (Bakker et al. 2005; Rautengarten et al. 2014).
Example: UGAL2 of Arabidopsis thaliana (Q9SRE4) [Plants]
Substrates: UDP-alpha-D-galactose, UDP-D-glucose
Protein: URGT1 (Q9SRE4) - UDP-rhamnose/UDP-galactose transporter 1 - Arabidopsis thaliana (Mouse-ear cress) - 10 TMS - Membrane / Multi-pass membrane protein
PMIDs: 15456736, 11130712, 14593172
Pfam: PF03151

2.A.7.9.13  Golgi nucleotide-sugar (probable UDP-galactose/UDP-rhamnose) transporter (At1g21070; EamA superfamily member), of 335 aas and 10 TMSs.
Example: At1g21070 of Arabidopsis thaliana (Q9LPU2) [Plants]
Substrates: UDP-alpha-D-galactose
Protein: URGT2 (Q9LPU2) - UDP-rhamnose/UDP-galactose transporter 2 - Arabidopsis thaliana (Mouse-ear cress) - 10 TMS
PMIDs: 11130712
Pfam: PF03151

2.A.7.9.14  Putative nucleotide-sugar transporter YMD8FungiYMD8 of Saccharomyces cerevisiae
Substrates: nucleotide-sugar
Protein: YMD8 (Q03697) - Putative nucleotide-sugar transporter YMD8 - Saccharomyces cerevisiae (strain ATCC 204508 / S288c) (Baker's yeast) - 9 TMS - Golgi apparatus membrane / Multi-pass membrane protein
PMIDs: 9169872, 17322287, 14562095, 16847258
Pfam: PF03151

2.A.7.9.15  Solute carrier family 35 member E3 (Bladder cancer-overexpressed gene 1 protein). SLC35E3 has been identified as a target of novel‑m1061‑5p via microRNA profiling of patients with cardiovascular disease (Gao et al. 2018).
Example: SLC35E3 of Homo sapiens [Animals]
Protein: SLC35E3 (Q7Z769) - Solute carrier family 35 member E3 - Homo sapiens (Human) - 10 TMS - Membrane / Multi-pass membrane protein
PMIDs: 12975309, 14702039, 15489334
Pfam: PF03151

2.A.7.9.16  Solute carrier family 35 member C2, SLC35C2. (Ovarian cancer-overexpressed gene 1 protein) of 365 aas and 10 TMSs. It may play a role in the cellular response to tissue hypoxia, and may be either a GDP-fucose transporter that competes with SLC35C1 for GDP-fucose, or a factor that otherwise enhances the fucosylation of Notch and is required for optimal Notch signaling in mammalian cells (Lu et al. 2010). It may transport GDP-fucose (Lu et al. 2023).
Example: SLC35C2 of Homo sapiens [Animals]
Substrates: GDP-fucose
Protein: SLC35H1 (Q9NQQ7) - Solute carrier family 35 member H1 - Homo sapiens (Human) - 10 TMS - Membrane / Multi-pass membrane protein
PMIDs: 11856893, 10810093, 11780052, 15489334, 12461647, 18669648, 19413330, 19690332
Pfam: PF03151